Pathway figure: Proposed metabolic pathway for the biodegradation of pyrene and phenanthrene in Mycobacterium species
Paper: Identification of Pyrene-Induced Proteins in Mycobacterium sp. Strain 6PY1: Evidence for Two Ring-Hydroxylating Dioxygenases. Serge Krivobok, et al. J Bacteriol. 2003 Jul;185(13):3828-3841. PMC161579, FIG. 1

Caption: Proposed metabolic pathway for the biodegradation of pyrene and phenanthrene in Mycobacterium species. Steps 1 to 6 are specific to the degradation of pyrene (), and steps 7 to 15 represent the o-phthalate pathway of phenanthrene degradation, with steps 9 to 15 being common to the degradation pathways of the two PAHs. The genes encoding the enzymes of the phenanthrene degradation pathway, which have been identified in Nocardiodes sp. strain KP7 (, , ), are shown in italics. The enzyme activities thought to be involved in the catalysis of each step shown are as follows: (1) ring-hydroxylating dioxygenase; (2) dihydrodiol dehydrogenase; (3) intradiol dioxygenase; (4) decarboxylase; (5) ring-hydroxylating dioxygenase; (6) dehydrogenase-decarboxylase; (7) ring-hydroxylating dioxygenase; (8) dihydrodiol dehydrogenase; (9) extradiol dioxygenase; (10) isomerase; (11) hydratase-aldolase; (12) aldehyde dehydrogenase; (13) ring-cleaving dioxygenase; (14) hydratase-aldolase; (15) aldehyde dehydrogenase.
